superpathway of proto-and siroheme biosynthesis

Organism: Arabidopsis thaliana
Source: AraCyc PMN 17

Steps:
[uroporphyrinogen-III I (from glutamate)]
1. a tRNAglu + L-glutamate + ATP => an L-glutamyl-[tRNAGlu] + pyrophosphate + AMP (EC 6.1.1.17; GLURS-RXN)
   no enzyme is linked to this step in the database
2. an L-glutamyl-[tRNAGlu] + NADPH + H+ => (S)-4-amino-5-oxopentanoate + NADP+ + a tRNAglu (EC 1.2.1.70; GLUTRNAREDUCT-RXN)
   enzyme: glutamyl-tRNA reductase, encoded by HEMA1 (AT1G58290); evidence: PMID 10631248, 8605295, 7908550. Note: Glutamyl-tRNA reductase (GluTR) is an unusual enzyme which catalyzes the NADPH-dependent reduction of the loaded tRNA Glu-tRNAGlu to glutamate 1-semialdehyde (GSA) with the release of free tRNAGlu. The enzyme recognizes the tRNA cofactor in a nucleotide sequence-specific fashion and does not discriminate on the basis of the activated amino acid [PMID 7908550]. The Arabidopsis thaliana HEMA1 gene was heterologously expressed in the hemA E. coli strain lacking the endogenous GluTR enzyme. The Arabidopsis gene was shown to complement the mutation, thereby confirming that AtHEMA1 encodes for GluTR [PMID 7908550].
   enzyme: glutamyl-tRNA reductase, encoded by HEMA2 (AT1G09940); evidence: PMID 8605295, 7908550. Note: Glutamyl-tRNA reductase (GluTR) is an unusual enzyme which catalyzes the NADPH-dependent reduction of the loaded tRNA Glu-tRNAGlu to glutamate 1-semialdehyde (GSA) with the release of free tRNAGlu. The enzyme recognizes the tRNA cofactor in a nucleotide sequence-specific fashion and does not discriminate on the basis of the activated amino acid [PMID 7908550]. The Arabidopsis thaliana HEMA2 gene, identified through sequence similarity with the HEMA1-encoded GluTR, was heterologously expressed in the hemA E. coli strain lacking the endogenous GluTR enzyme. The Arabidopsis gene was shown to complement the mutation, thereby confirming that AtHEMA2 encodes for GluTR [PMID 8605295].
3. (S)-4-amino-5-oxopentanoate => 5-aminolevulinate (EC 5.4.3.8; GSAAMINOTRANS-RXN)
   enzyme: glutamate-1-semialdehyde aminotransferase, encoded by GSA1 (AT5G63570); evidence: PMID 7908550. Note: The Arabidopsis thaliana gene GSA1 was heterologously expressed into the mutant hemL E. coli strain lacking the endogenous glutamate 1-semialdehyde-2,1-aminomutase (GSA-AM) enzyme, and was shown to fully complement the mutation [PMID 7908550]. Expression of the gene in Arabidopsis was demonstrated to be light-induced.
   enzyme: glutamate-1-semialdehyde 2,1-aminomutase, encoded by GSA1 (AT5G63570); evidence: PMID 7908550. Note: The Arabidopsis thaliana gene GSA1 was heterologously expressed into the mutant hemL E. coli strain lacking the endogenous glutamate 1-semialdehyde-2,1-aminomutase (GSA-AM) enzyme, and was shown to fully complement the mutation [PMID 7908550]. Expression of the gene in Arabidopsis was demonstrated to be light-induced.
4. 2 5-aminolevulinate => H+ + 2 H2O + porphobilinogen (EC 4.2.1.24; PORPHOBILSYNTH-RXN)
   enzyme: porphobilinogen synthase, encoded by AT1G44318
5. 4 porphobilinogen + H2O => preuroporphyrinogen + 4 ammonium (EC 2.5.1.61; OHMETHYLBILANESYN-RXN)
   enzyme: hydroxymethylbilane synthase, encoded by HEMC (AT5G08280); inhibited by Ag+, Na+, 2-bromoporphobilinogen (competitive), Cd2+, hydroxylamine, Hg2+; evidence: PMID 8192681, 8000000. Note: Porphobilinogen deaminase (PBG deaminase) has been purified to homogeneity from Arabidopsis thaliana extracts (16,000-fold) [PMID 8192681]. The protein was shown to be monomeric and to contain a dipyrromethane cofactor attached covalently to an invariant cysteine (Cys-242 in the E. coli orthologue, Cys-254 in the Arabidopsis protein). Arabidopsis PBG deaminase exhibits a broad pH optimum between 7.7 and 8.5. The enzyme shows remarkable thermal stability with little loss of activity after heating to 70 ºC [PMID 8192681]. A number of inhibitors (see below) have been identified. Notably, NH3 (tested in the form of NH4Cl), a product of deamination was shown to inhibit PBG deaminase activity. All the prophyrins and porphyrinogens tested also inhibited activity to some extent (5-15%), but none were highly inhibitory [PMID 8192681]. Another study isolated the gene (HEMC) encoding the enzyme [PMID 8000000]. N-terminal sequencing of the purified enzyme indicates that the purified protein is highly likely to be encoded by HEMC [PMID 8000000, 8192681]. The product of this gene was shown to be nuclear-encoded, and bound to the chloroplast [PMID 8000000].
6. preuroporphyrinogen => uroporphyrinogen-III + H2O (EC 4.2.1.75; UROGENIIISYN-RXN)
   enzyme: uroporphyrinogen III synthase, encoded by AT2G26540; evidence: PMID 18042043. Note: UROS (uroporphyrinogen III synthase) catalyzes the formation of uroporphyrinogen III, an important tetrapyrrole compound that feeds into chlorophyll, heme, and siroheme biosynthesis [PMID 18042043]. Although this enzymatic activity is present in many species, the primary amino acid sequence for this enzyme differs significantly across kingdoms. For example, comparable enzymes in humans and E.coli have only 20% amino acid identity. Therefore, the Arabidopsis version of this protein was cloned through functional complementation. Its specific enzymatic activity was then confirmed through in vitro assays of purified recombinant protein [PMID 18042043]. It possesses the 7 invariant residues identified in uroporphyrinogen III synthases from other kingdoms, as well as 12 out of 15 of the conserved residues. It is also predicted to have structural similarity to the human protein [PMID 18042043]. Based on in vitro assays, a recombinant form of the protein lacking the first 81 amino acids (UROSΔ81) had an apparent specific activity of 76 +/ 3.8 μmol h^-1 mg^-1 but this may have been limited by the availability of the hydroxymethylbilane substrate in the assay [PMID 18042043]. UROS has an N-terminal extension not found in other non-plant species that likely functions as an N-terminal transit peptide directing UROS entry into the chloroplast. Both in vitro import assays using pea chloroplasts and in vivo UROS:GFP localization experiments using tobacco cells indicate that UROS is targetted to this plastid [PMID 18042043]. Though gel permeation assays using a truncated form of the protein (UROSΔ81) detected a molecular mass of ~62 kD for this protein, indicative of potential dimerization, all of the other uroporphyrinogen III synthases studied to date function as monomers suggesting that the Arabidopsis UROS enzyme is also likely to function as a monomer [PMID 18042043].
[heme b biosynthesis I (aerobic)]
7. uroporphyrinogen-III + 4 H+ => coproporphyrinogen III + 4 CO2 (EC 4.1.1.37; UROGENDECARBOX-RXN)
   enzyme: uroporphyrinogen decarboxylase, encoded by AT3G14930
8. coproporphyrinogen III + dioxygen + 2 H+ => protoporphyrinogen IX + 2 CO2 + 2 H2O (EC 1.3.3.3; RXN0-1461)
   enzyme: coproporphyrinogen III oxidase, encoded by HEMF1 (AT1G03475); evidence: PMID 16244444, 1148187. Note: The Arabidopsis thaliana gene HEMF1 was heterologously expressed into the hemF Saccharomyces cerevisiae mutant strain lacking endogenous coproporphyrinogen III oxidase activity, and was shown to fully complement the mutation.
   enzyme: coproporphyrinogen oxidase, encoded by AT4G03205
9. protoporphyrinogen IX + 3 dioxygen => protoporphyrin IX + 3 hydrogen peroxide (EC 1.3.3.4; PROTOPORGENOXI-RXN)
   enzyme: protoporphyrinogen oxidase, encoded by AT5G14220
   enzyme: protoporphyrinogen oxidase, encoded by PPOX (AT4G01690); inhibited by acifluorfen; evidence: PMID 8982084. Note: The Arabidopsis thaliana gene PPOX was heterologously expressed into the hemG E. coli mutant strain lacking the endogenous protoporphyrinogen oxidase enzyme, and was shown to fully complement the mutation [PMID 8982084].
10. protoporphyrin IX + Fe2+ <=> protoheme + 2 H+ (EC 4.98.1.1; PROTOHEMEFERROCHELAT-RXN)
   enzyme: ferrochelatase, encoded by AT2G30390; evidence: PMID 11602264, 9753778, 17416636, 12374307. Note: The cDNA encoding ferrochelatase II (FC2), one out of two ferrochelatases found in the genome of Arabidopsis thaliana has been isolated and partially characterized. FC2 catalyzes the last step of the heme biosynthesis, i.e. the insertion of ferrous iron into protoporphyrin IX to form protoheme. The molecular function could be confirmed by functional complementation of a yeast mutant lacking ferrochelatase activity [PMID 9753778]. FC2 has been demonstrated to be located in chloroplasts [PMID 11602264] more specifically in the thylakoid, the stroma and the envelope [PMID 9753778]. Ferrochelatase 2 is expressed in aerial and green tissues of the plant, but not in roots [PMID 12374307]. The difference in expression pattern and localization between the two ferrochelatases has been interpreted as a division of the corresponding function. FC2 has been shown to be correlated with the entry enzyme of the uroporphyrinogen-III I (from glutamate), i.e. glutamyl-tRNA reductase (HEMA1) and is involved under normal conditions in heme biosynthesis in photosynthetic tissues. However, under oxidative stress, FC2 together with HEMA1 is down-regulated and their function is partly adopted by the other pair of ferrochelatase and glutamyl-tRNA reductase FC1 and HEMA 2 [PMID 17416636].
   enzyme: ferrochelatase, encoded by AT5G26030; evidence: PMID 8175771, 11602264, 9753778, 12374307, 17416636. Note: The cDNA encoding ferrochelatase I (FC1), one out of two ferrochelatases found in the genome of Arabidopsis thaliana has been isolated and partially characterized. FC1 catalyzes the last step of the heme biosynthesis, i.e. the insertion of ferrous iron into protoporphyrin IX to form protoheme. The molecular function could be confirmed by functional complementation of a yeast mutant lacking ferrochelatase activity [PMID 8175771]. FC1 has been demonstrated to be located in chloroplasts [PMID 11602264] more specifically in the thylakoid and the envelope [PMID 9753778]. Ferrochelatase 1 is expressed in all tissues of the plant, especially high in roots and flowers [PMID 12374307]. The difference in expression pattern and localization between the two ferrochelatases has been interpreted as a division of the corresponding function. FC1 has been shown to be co-expressed with the entry enzyme of the uroporphyrinogen-III I (from glutamate), i.e. glutamyl-tRNA reductase (HEMA2) and is involved under normal conditions in heme biosynthesis in non-photosynthetic tissues. However, under oxidative stress, FC1 together with HEMA2 is induced in photosynthetic tissues and contributes to heme supply for defensive hemoproteins such as cytochrome P450's [PMID 17416636].
   enzyme: protoporphyrin ferrochelatase, encoded by AT4G03240
11. protoheme + (2E,6E)-farnesyl pyrophosphate + H2O => ferroheme o + pyrophosphate (EC 2.5.1.141; HEMEOSYN-RXN)
   enzyme: heme o synthase, encoded by AT2G44520
[siroheme biosynthesis]
12. S-adenosyl-L-methionine + uroporphyrinogen-III => H+ + S-adenosyl-L-homocysteine + precorrin-1 (EC 2.1.1.107; UROPORIIIMETHYLTRANSA-RXN)
   enzyme: uroporphyrin-III C-methyltransferase, encoded by AT5G40850
13. S-adenosyl-L-methionine + precorrin-1 => S-adenosyl-L-homocysteine + precorrin-2 (EC 2.1.1.107; RXN-8675)
   enzyme: uroporphyrin-III C-methyltransferase, encoded by AT5G40850
14. precorrin-2 + NAD+ => 2 H+ + sirohydrochlorin + NADH (EC 1.3.1.76; DIMETHUROPORDEHYDROG-RXN)
   no enzyme is linked to this step in the database
15. sirohydrochlorin + Fe2+ => 2 H+ + siroheme (EC 4.99.1.4; SIROHEME-FERROCHELAT-RXN)
   enzyme: sirohydrochlorin ferrochelatase, encoded by AtSirB (AT1G50170); located in chloroplast; evidence: PMID 15545265. Note: The cDNA encoding sirohydrochlorin ferrochelatase (AtSirB) has been identified and characterized in Arabidopsis thaliana. The molecular function of inserting ferrous ion into sirohydrochlorin to generate siroheme has been proven by functional complementation of a sirohydrochlorin ferrochelatase deficient strain of E. coli and by characterizing the purified, recombinant protein expressed in this bacterium. AtSirB has an integral Fe-S center which has been discussed in terms of a close association with the metabolism of sulfur and iron.The subcellular location in the chloroplast has been determined by confocal microscopy using a GFP-fusion protein in transgenic tobacco leaf cells. The characterization of sirohydrochlorin ferrochelatase underlines the involvement of single enzymes to each step of the siroheme biosynthesis and distinguishes this process in plants from the otherwise exact reaction sequence observed in some bacteria [PMID 15545265].

Genes (23): HEMA1, HEMA2, GSA1, hemb2, HEMC, HEMD, HEME1, LIN2, hemf2, HEMG2, PPOX, FC2, FC1, FH, COX10, UPM1, SIRB, HEMB1, GSA2, HEMA3, AT3G04650, AT1G56000, HEME2

Identifier: PWYQT-62
Pathway class: Heme Biosynthesis
Sub-pathways: siroheme biosynthesis; heme b biosynthesis I (aerobic); uroporphyrinogen-III I (from glutamate)
References: PMID 9006913, 17416636, 8982084, 8953249, 15545265

Summary:
General background: Heme (protoheme, heme b) is an iron-containing prosthetic group found in many essential proteins including cytochromes and heme-containing globins. It is a porphyrin member of the cyclic tetrapyrroles and biosynthesized as protoheme. Siroheme is an iron-containing isobacteriochlorin, and constitutes a modified tetrapyrrole similar in structure to both heme and chlorophyll. About the pathway: Siroheme biosynthesis starts by the same route as other tetrapyrroles, i.e. L-glutamate and branches out on the intermediate uroporphyrinogen-III. Methylation of uroporphyrinogen-III directs it toward siroheme biosynthesis, a heme-like prosthetic group that is found in only two but indispensable plant enzymes, sulfite and nitrite reductases [PMID 9006913]. On the other side decarboxylation of uroporphyrinogen-III results in heme b biosynthesis I (aerobic) [PMID 17416636]. A second branch point at protoporphyrin IX leads to heme biosynthesis. Two enzymes at that branchpoint, i.e. ferrochelatase [PMID 17416636] and Mg-chelatase decide whether protoporphyrin IX is channeled towards Mg-containing chlorophyllides or Fe-containing hemes. Two more enzymes involved in the heme biosynthesis have been characterized in Arabidopsis thaliana so far. Coproporphyrinogen III oxidase, which forms protoporphyrinogen IX by oxidative decarboxylation and protoporphyrinogen oxidase generating protoporphyrin IX the aforementioned branchpoint compound of the pathway [PMID 8982084]. For siroheme synthesis, methylation occurs at positions 2 and 7, forming dihydrosirohydrochlorin (also known as precorrin-2) [PMID 8953249] [PMID 9006913]. The second step of the three step pathway to siroheme, the oxidation of precorrin-2 to sirohydrochlorin is catalyzed by precorrin-2 dehydrogenase, an enzyme that has not yet been characterized in plants. The final step, the chalation of ferrous iron to sirohydrochlorin forming siroheme is catalyzed by sirohydrochlorin ferrochelatase possessing an integral Fe-S center which has been discussed as indication to the close association with the metabolism of sulfur and iron [PMID 15545265].
